A biochemical reaction

[Equation]
1-Deoxypentalenate + Reduced ferredoxin + Oxygen <=> Pentalenate + Oxidized ferredoxin + H2O

[Compounds]
H2O (C00001, H2O)
Oxygen (C00007, O2)
Reduced ferredoxin (C00138)
Oxidized ferredoxin (C00139)
1-Deoxypentalenate (C20404, C15H22O2)
Pentalenate (C20405, C15H22O3)

[Substrate-product pairs]
1-Deoxypentalenate / Pentalenate (RC01993)

[Pathways]
Biosynthesis of various antibiotics (map00998)
Biosynthesis of secondary metabolites (map01110)

The reaction described above: 1-deoxypentalenate,reduced ferredoxin:oxygen oxidoreductase
KEGG reaction R10158

[Enzymes]
pentalenic acid synthase (EC 1.14.15.11)

[Orthologs]
pentalenic acid synthase (CYP105D, K17876)

[Cross-references]
RHEA: 34502
